Ortholog: serine/threonine-protein phosphatase PPG1
KEGG ortholog K17615
Symbol: PPG1
EC: 3.1.3.16

Functional classification
KEGG Orthology (KO) > Brite Hierarchies > Protein families: metabolism > Protein phosphatases and associated proteins
Enzymes > 3. Hydrolases > 3.1  Acting on ester bonds > 3.1.3  Phosphoric-monoester hydrolases > 3.1.3.16  protein-serine/threonine phosphatase
Protein phosphatases and associated proteins > Protein serine/threonine phosphatases > Phosphoprotein phosphatases (PPPs) > Protein phosphatase-6 > Catalytic subunits

Genes in model organisms
Saccharomyces cerevisiae (budding yeast): PPG1
Schizosaccharomyces pombe (fission yeast): ppa3

Cross-references
GO: 0004722

References
Wang H et al. Interaction with Tap42 is required for the essential function of Sit4 and type 2A phosphatases. Mol Biol Cell 14:4342-51 (2003) PMID:14551259
